Pathway figure: Signaling pathway for zinc prevention of atherosclerosis in monocytes/macrophages and vascular endothelial cells: a proposed hypothesis
Paper: Zinc decreases C-reactive protein, lipid peroxidation, and inflammatory cytokines in elderly subjects: a potential implication of zinc as an atheroprotective agent. Bin Bao, et al. Am J Clin Nutr. 2010 Jun;91(6):1634-1641. PMC2869512, FIGURE 3
Automatic matches of the figure's words to Homo sapiens gene names (unchecked): TF, IL18, CRP, MT-CO2, VCAM1, ICAM1

Caption: Signaling pathway for zinc prevention of atherosclerosis in monocytes/macrophages and vascular endothelial cells: a proposed hypothesis. Reactive oxygen species (ROS) induced by many stimuli modif LDL into oxidized LDL (oxLDL) in macrophages and vascular endothelial cells. oxLDL or ROS can activate the apoptotic pathway via activation of proapoptotic enzymes and the nuclear transcription factor κB (NF-κB) pathway via NF-κB inducible kinase (NIK) activation, which eventually results in the development and progression of atherosclerosis. Zinc might have an atheroprotective function by the following mechanisms: 1) inhibition of ROS generation via metallothionein (MT), superoxide dismutase (SOD), and NADPH, and 2) down-regulation of atherosclerotic cytokines/molecules such as inflammatory cytokines, adhesion molecules, inducible nitric oxide synthase (iNOS), cyclooxygenase 2 (COX2), fibrinogen, and tissue factor (TF) through inhibition of NF-κB activation by A20-mediating tumor necrosis factor (TNF)–receptor associated factor (TRAF) signaling and peroxisome proliferator–activated receptor α (PPAR-α)–mediating crosstalk signaling. The black arrows indicate up-regulation; arrows with a broken line indicate down-regulation or the inhibitory pathway. IKK, IκB kinase; IL, interleukin; MCP-1, macrophage chemoattractant protein 1; CRP, C-reactive protein; ICAM-1, intercell adhesion molecule 1; VCAM-1, vascular cell adhesion molecule 1.
